Published model iJS747: Sulfur metabolism
Organism: Geobacter sulfurreducens PCA
1 reaction and 1 gene.
The model file names no subsystems; reactions are grouped by the subsystem or pathway that their identifiers have in BiGG, VMH, KEGG or MetaCyc, so a group may be only a fragment of its pathway.

1. thiosulfate sulfurtransferase
   cyan + tsul -> h + so3 + tcynt  (cytoplasm)
   Genes: GSU0505